Reaction: an N6-methyladenine in a U6 snRNA (MNXM1089787) + S-adenosyl-L-homocysteine (MNXM1102167) + H(+) (MNXM1) = an adenine in a U6 snRNA (MNXM1089857) + S-adenosyl-L-methionine (MNXM1363767)
Mass and charge balanced.
Compounds:
- an N6-methyladenine in a U6 snRNA (MNXM1089787; metacycM:N6-Methyladenine-U6-snRNA), C11H13N5O10P2*2, charge -2, SMILES [*]OP(=O)([O-])OC[C@H]1O[C@@H](N2C=NC3=C(NC)N=CN=C32)[C@H](O)[C@@H]1OP(=O)([O-])O[*]
- S-adenosyl-L-homocysteine (MNXM1102167; chebi:57856), C14H20N6O5S, charge 0, SMILES NC1=NC=NC2=C1N=CN2[C@@H]1O[C@H](CSCC[C@H]([NH3+])C(=O)[O-])[C@@H](O)[C@H]1O
- H(+) (MNXM1; mnx:PROTON), H, charge 1, SMILES [H+]
- an adenine in a U6 snRNA (MNXM1089857; metacycM:U6-snRNA-Adenines), C10H11N5O10P2*2, charge -2, SMILES [*]OP(=O)([O-])OC[C@H]1O[C@@H](N2C=NC3=C(N)N=CN=C32)[C@H](O)[C@@H]1OP(=O)([O-])O[*]
- S-adenosyl-L-methionine (MNXM1363767; chebi:59789), C15H23N6O5S, charge 1, SMILES C[S+](CC[C@H]([NH3+])C(=O)[O-])C[C@H]1O[C@@H](N2C=NC3=C2N=CN=C3N)[C@H](O)[C@@H]1O

The same reaction in each source database:
- MetaCyc: S-adenosyl-L-methionine + an adenine in a U6 snRNA => S-adenosyl-L-homocysteine + an N6-methyladenine in a U6 snRNA + H+

Names: U6 snRNA m(6)A methyltransferase
EC numbers: 2.1.1.346 (U6 snRNA m(6)A methyltransferase)
Source identifiers: MetaCyc RXN-18779
MetaNetX MNXR164077
